Pathway figure: Interplay of JH and BMP signaling in the regulation of fat body cell fate
Paper: Juvenile hormone and BMP signaling modulate fat body cell fate during the transition of previtellogenic development to vitellogenesis. Zhongxia Wu, et al. BMC Biol. 2025;23(NA). PMC12121051, F7

Caption: Interplay of JH and BMP signaling in the regulation of fat body cell fate. During the previtellogenic stage, activated BMP signaling stimulates the expression of CycB and Plk1, promoting cell proliferation and facilitating fat body remodeling. In the vitellogenic fat body, high levels of JH induce the Fzr-mediated ubiquitination and degradation of Medea, attenuating the BMP pathway. Inhibitory BMP pathway halts mitosis and shifts the cell fate towards Vg synthesis. Solid lines and arrow heads indicate positive regulation. Dotted lines and T-bars represent negative effect
